Curated chemical-gene interactions, Comparative Toxicogenomics Database (part 8 of 14)
Organism: Homo sapiens

- Vanadium inhibits the reaction [the compound results in increased expression of and results in increased activity of CYP1A1 protein] (PMID 18541696)
- Vanadium inhibits the reaction [the compound results in increased expression of CYP1A1 mRNA] (PMID 18541696)
- Vitamin K 3 inhibits the reaction [the compound results in increased activity of CYP1A1 protein] (PMID 18493746)
- [Vorinostat co-treated with the compound] results in increased activity of CYP1A1 protein (PMID 27830268)
- W 7 inhibits the reaction [the compound results in increased activity of CYP1A1 protein] (PMID 18089838)
- W 7 inhibits the reaction [the compound results in increased expression of CYP1A1 mRNA] (PMID 18089838)
- W 7 inhibits the reaction [the compound results in increased expression of CYP1A1 protein] (PMID 18089838)
- WNT3A protein inhibits the reaction [the compound promotes the reaction [EP300 protein binds to CYP1A1 promoter]] (PMID 34403729)
- WNT3A protein inhibits the reaction [the compound results in increased expression of CYP1A1 mRNA] (PMID 34403729)
- wogonin inhibits the reaction [the compound results in increased expression of CYP1A1 mRNA] (PMID 18451504)
- YAP1 protein affects the reaction [the compound results in increased expression of CYP1A1 mRNA] (PMID 34403729)
- Zearalenone inhibits the reaction [the compound results in increased activity of CYP1A1 protein] (PMID 15157572)
- Zearalenone inhibits the reaction [the compound results in increased expression of CYP1A1 mRNA] (PMID 15157572)
- 1-nitropyrene inhibits the reaction [the compound results in increased activity of CYP1A2 protein] (PMID 18493746)
- 2-((2,6-dichlorophenyl)amino)benzeneacetic acid 4-(3H-1,2-dithiol-3-thione-5-yl)phenyl ester inhibits the reaction [the compound results in increased expression of CYP1A2 mRNA] (PMID 19276279)
- 2,3,3',4,4',5-hexachlorobiphenyl inhibits the reaction [the compound results in increased activity of CYP1A2 protein] (PMID 18493746)
- 2,3,3',4,4'-pentachlorobiphenyl inhibits the reaction [the compound results in increased activity of CYP1A2 protein] (PMID 18493746)
- 2,3',4,4',5-pentachlorobiphenyl inhibits the reaction [the compound results in increased activity of CYP1A2 protein] (PMID 18493746)
- 2,4-Dinitrophenol inhibits the reaction [the compound results in increased activity of CYP1A2 protein] (PMID 18493746)
- 2,7-dinitrofluorene inhibits the reaction [the compound results in increased activity of CYP1A2 protein] (PMID 18493746)
- 3-(3-methoxyphenyl)-N-(3,4,5-trimethoxyphenyl)acrylamide inhibits the reaction [the compound results in increased activity of CYP1A2 protein] (PMID 17183067)
- 3-(3-methoxyphenyl)-N-(3,4,5-trimethoxyphenyl)acrylamide inhibits the reaction [the compound results in increased expression of CYP1A2 mRNA] (PMID 17183067)
- 3',4'-dimethoxyflavone inhibits the reaction [the compound results in increased expression of CYP1A2 mRNA] (PMID 28357125)
- 4-nitroquinolone-1-oxide inhibits the reaction [the compound results in increased activity of CYP1A2 protein] (PMID 18493746)
- alpha-naphthoflavone inhibits the reaction [the compound results in increased activity of CYP1A2 protein] (PMID 18493746)
- Aminoquinolines inhibits the reaction [the compound results in increased activity of CYP1A2 protein] (PMID 18493746)
- Arsenic Trioxide inhibits the reaction [the compound results in increased expression of and results in increased activity of CYP1A2 protein] (PMID 35872050)
- Arsenic Trioxide inhibits the reaction [the compound results in increased expression of CYP1A2 mRNA] (PMID 35872050)
- Azacitidine promotes the reaction [the compound results in increased expression of CYP1A2 mRNA] (PMID 12927368)
- Benzo(a)pyrene inhibits the reaction [the compound results in increased activity of CYP1A2 protein] (PMID 18493746)
- beta-Naphthoflavone inhibits the reaction [the compound results in increased activity of CYP1A2 protein] (PMID 18493746)
- Chir 99021 inhibits the reaction [the compound results in increased expression of CYP1A2 mRNA] (PMID 34403729)
- Chlorpromazine inhibits the reaction [the compound results in increased activity of CYP1A2 protein] (PMID 18493746)
- Cisplatin inhibits the reaction [the compound results in increased activity of CYP1A2 protein] (PMID 18493746)
- Clozapine inhibits the reaction [the compound results in increased activity of CYP1A2 protein] (PMID 18493746)
- CYP1A2 protein affects the susceptibility to the compound (PMID 16636061)
- Dantrolene inhibits the reaction [the compound results in increased activity of CYP1A2 protein] (PMID 18493746)
- Dexamethasone promotes the reaction [the compound results in increased expression of CYP1A2 mRNA] (PMID 19022236)
- dimethylmonothioarsinic acid inhibits the reaction [the compound results in increased expression of and results in increased activity of CYP1A2 protein] (PMID 38403205)
- Ditiocarb inhibits the reaction [the compound results in increased activity of CYP1A2 protein] (PMID 18493746)
- Doxorubicin inhibits the reaction [the compound results in increased activity of CYP1A2 protein] (PMID 18493746)
- ellipticine inhibits the reaction [the compound results in increased activity of CYP1A2 protein] (PMID 18493746)
- [Estradiol co-treated with the compound] results in increased expression of CYP1A2 mRNA (PMID 19619570)
- flavone inhibits the reaction [the compound results in increased expression of CYP1A2 mRNA] (PMID 17090139)
- furafylline inhibits the reaction [the compound results in increased activity of CYP1A2 protein] (PMID 18493746)
- galangin inhibits the reaction [the compound results in increased expression of CYP1A2 mRNA] (PMID 17090139)
- Hydralazine inhibits the reaction [the compound results in increased activity of CYP1A2 protein] (PMID 18493746)
- isoliquiritigenin inhibits the reaction [the compound results in increased expression of CYP1A2 mRNA] (PMID 25110319)
- Isoproterenol inhibits the reaction [the compound results in increased activity of CYP1A2 protein] (PMID 18493746)
- Melphalan inhibits the reaction [the compound results in increased activity of CYP1A2 protein] (PMID 18493746)
- Methotrexate inhibits the reaction [the compound results in increased activity of CYP1A2 protein] (PMID 18493746)
- Methylcholanthrene inhibits the reaction [the compound results in increased activity of CYP1A2 protein] (PMID 18493746)
- Mifepristone inhibits the reaction [Dexamethasone promotes the reaction [the compound results in increased expression of CYP1A2 mRNA]] (PMID 19022236)
- Mycophenolic Acid promotes the reaction [the compound results in increased expression of CYP1A2 mRNA] (PMID 25929522)
- N-(2-(3H-indol-3-yl)ethyl)-9-isopropyl-2-(5-methyl-3-pyridyl)purin-6-amine inhibits the reaction [the compound results in increased expression of CYP1A2 mRNA] (PMID 21493753)
- NCX 4040 inhibits the reaction [the compound results in increased expression of CYP1A2 mRNA] (PMID 19542225)
- Nitrofurantoin inhibits the reaction [the compound results in increased activity of CYP1A2 protein] (PMID 18493746)
- Oxygen deficiency affects the reaction [the compound results in increased expression of CYP1A2 mRNA] (PMID 33811995)
- Papaverine inhibits the reaction [the compound results in increased activity of CYP1A2 protein] (PMID 18493746)
- Perhexiline inhibits the reaction [the compound results in increased activity of CYP1A2 protein] (PMID 18493746)
- Plant Extracts inhibits the reaction [the compound results in increased expression of CYP1A2 mRNA] (PMID 11064004)
- pyrazolanthrone inhibits the reaction [the compound results in increased expression of CYP1A2 mRNA] (PMID 17959153)
- Resveratrol inhibits the reaction [the compound results in increased expression of CYP1A2 mRNA] (PMID 19376845, 29209748)
- Rifampin inhibits the reaction [the compound results in increased activity of CYP1A2 protein] (PMID 18493746)
- salicylamide inhibits the reaction [the compound results in increased expression of CYP1A2 mRNA] (PMID 14729655)
- sodium arsenite inhibits the reaction [the compound results in increased activity of CYP1A2 protein] (PMID 20188822)
- S-sulindac inhibits the reaction [the compound results in increased expression of CYP1A2 mRNA] (PMID 19276279)
- Tacrine inhibits the reaction [the compound results in increased activity of CYP1A2 protein] (PMID 18493746)
- tangeretin inhibits the reaction [the compound results in increased expression of CYP1A2 mRNA] (PMID 17090139)
- [the compound co-treated with Rifampin] results in increased expression of CYP1A2 mRNA (PMID 29162470)
- the compound promotes the reaction [Biological Factors results in increased expression of CYP1A2 mRNA] (PMID 32739440)
- the compound results in increased expression of and results in increased activity of CYP1A2 protein (PMID 14709624, 16426572, 35872050)
- tin mesoporphyrin inhibits the reaction [sodium arsenite inhibits the reaction [the compound results in increased activity of CYP1A2 protein]] (PMID 20188822)
- Tolcapone inhibits the reaction [the compound results in increased activity of CYP1A2 protein] (PMID 18493746)
- trichostatin A promotes the reaction [the compound results in increased expression of CYP1A2 mRNA] (PMID 12927368)
- Triiodothyronine affects the reaction [the compound results in increased expression of CYP1A2 mRNA] (PMID 28478156)
- Triiodothyronine inhibits the reaction [the compound results in increased expression of CYP1A2 protein] (PMID 28478156)
- Vitamin K 3 inhibits the reaction [the compound results in increased activity of CYP1A2 protein] (PMID 18493746)
- 2,2',4,6'-tetramethoxystilbene inhibits the reaction [the compound results in increased expression of CYP1B1 mRNA] (PMID 19463925)
- 2,2',4,6'-tetramethoxystilbene inhibits the reaction [the compound results in increased expression of CYP1B1 protein] (PMID 19463925)
- 2-((2,6-dichlorophenyl)amino)benzeneacetic acid 4-(3H-1,2-dithiol-3-thione-5-yl)phenyl ester inhibits the reaction [the compound results in increased expression of CYP1B1 mRNA] (PMID 19276279)
- 2-(2-amino-3-methoxyphenyl)-4H-1-benzopyran-4-one inhibits the reaction [the compound results in increased expression of CYP1B1 mRNA] (PMID 9495809)
- 2,4,3',5'-tetramethoxystilbene inhibits the reaction [the compound results in increased expression of CYP1B1 mRNA] (PMID 16120791)
- 2,4,3',5'-tetramethoxystilbene inhibits the reaction [the compound results in increased expression of CYP1B1 protein] (PMID 16120791)
- 2-methyl-2H-pyrazole-3-carboxylic acid (2-methyl-4-o-tolylazophenyl)amide inhibits the reaction [the compound results in increased expression of CYP1B1 mRNA] (PMID 23625689, 29738842)
- 3-(3-methoxyphenyl)-N-(3,4,5-trimethoxyphenyl)acrylamide inhibits the reaction [the compound results in increased activity of CYP1B1 protein] (PMID 17183067)
- 3-(3-methoxyphenyl)-N-(3,4,5-trimethoxyphenyl)acrylamide inhibits the reaction [the compound results in increased expression of CYP1B1 mRNA] (PMID 17183067)
- 3'-methoxy-4'-nitroflavone inhibits the reaction [the compound results in increased expression of CYP1B1 mRNA] (PMID 20823264)
- 5-androstene-16-fluoro-17-one inhibits the reaction [the compound results in increased expression of CYP1B1 mRNA] (PMID 12097275)
- afimoxifene inhibits the reaction [the compound promotes the reaction [ESR1 protein binds to CYP1B1 promoter]] (PMID 19460354)
- alpha-naphthoflavone inhibits the reaction [the compound results in increased expression of CYP1B1 mRNA] (PMID 15075337, 19182260, 20823264)
- Azacitidine promotes the reaction [the compound results in increased expression of CYP1B1 mRNA] (PMID 12927368)
- benzo(a)pyrene 7,8-dihydrodiol inhibits the reaction [the compound results in increased expression of CYP1B1 mRNA] (PMID 21028851)
- Butyric Acid promotes the reaction [the compound results in increased expression of CYP1B1 mRNA] (PMID 31621310)
- Calcium promotes the reaction [the compound results in increased expression of CYP1B1 mRNA] (PMID 16237193)
- calyculin A promotes the reaction [the compound results in increased expression of CYP1B1 mRNA] (PMID 10696073)
- Chir 99021 inhibits the reaction [the compound promotes the reaction [EP300 protein binds to CYP1B1 promoter]] (PMID 34403729)
- Chir 99021 inhibits the reaction [the compound results in increased expression of CYP1B1 mRNA] (PMID 34403729)
- CL 075 promotes the reaction [the compound results in increased expression of CYP1B1 mRNA] (PMID 27783115)
- Curcumin inhibits the reaction [the compound results in increased expression of CYP1B1 mRNA] (PMID 19018768)
- Curcumin inhibits the reaction [the compound results in increased expression of CYP1B1 protein] (PMID 19018768)
- Cycloheximide affects the reaction [the compound affects the expression of CYP1B1 mRNA] (PMID 39580082)
- Cycloheximide inhibits the reaction [TGFB1 protein inhibits the reaction [the compound results in increased expression of CYP1B1 mRNA]] (PMID 9145908)
- Decitabine promotes the reaction [the compound results in increased expression of CYP1B1 mRNA] (PMID 20631054)
- EP300 protein affects the reaction [the compound results in increased expression of CYP1B1 mRNA] (PMID 18842620)
- ESR1 protein promotes the reaction [the compound results in increased expression of CYP1B1 mRNA] (PMID 19460354, 19574409)
- [Estradiol co-treated with the compound] results in increased expression of CYP1B1 mRNA (PMID 19619570)
- Estradiol inhibits the reaction [the compound results in increased expression of CYP1B1 mRNA] (PMID 15837795)
- Estradiol promotes the reaction [the compound promotes the reaction [ESR1 protein binds to CYP1B1 promoter]] (PMID 24299737)
- Estradiol promotes the reaction [the compound promotes the reaction [NCOA3 protein binds to CYP1B1 promoter]] (PMID 24299737)
- Estradiol promotes the reaction [the compound results in increased activity of CYP1B1 protein] (PMID 15157572)
- Estradiol promotes the reaction [the compound results in increased expression of CYP1B1 mRNA] (PMID 19619570)
- Estradiol promotes the reaction [the compound results in increased expression of CYP1B1 protein] (PMID 19619570)
- Fulvestrant inhibits the reaction [the compound promotes the reaction [ESR1 protein binds to CYP1B1 promoter]] (PMID 19460354)
- Fulvestrant promotes the reaction [the compound results in increased expression of CYP1B1 mRNA] (PMID 28985473)
- isoliquiritigenin inhibits the reaction [the compound results in increased expression of CYP1B1 mRNA] (PMID 25110319)
- isoliquiritigenin promotes the reaction [the compound results in increased expression of CYP1B1 mRNA] (PMID 26134484)
- kaempferol inhibits the reaction [the compound promotes the reaction [ESR1 protein binds to CYP1B1 enhancer]] (PMID 20846786)
- kaempferol inhibits the reaction [the compound results in increased expression of CYP1B1 mRNA] (PMID 20846786)
- KN 93 inhibits the reaction [the compound results in increased expression of CYP1B1 mRNA] (PMID 18089838)
- licochalcone A inhibits the reaction [the compound results in increased expression of CYP1B1 mRNA] (PMID 26134484)
- Metformin inhibits the reaction [the compound results in increased expression of CYP1B1 protein] (PMID 25110054)
- NCOA2 protein affects the reaction [the compound results in increased expression of CYP1B1 mRNA] (PMID 18842620)
- Okadaic Acid promotes the reaction [the compound results in increased expression of CYP1B1 mRNA] (PMID 10696073)
- Resveratrol inhibits the reaction [the compound promotes the reaction [ESR1 protein binds to CYP1B1 enhancer]] (PMID 20846786)
- Resveratrol inhibits the reaction [the compound results in increased activity of CYP1B1 protein] (PMID 15142886)
- Resveratrol inhibits the reaction [the compound results in increased expression of CYP1B1 mRNA] (PMID 11279601, 15142886, 19376845)
- Resveratrol inhibits the reaction [the compound results in increased expression of CYP1B1 protein] (PMID 19138946)
- salicylamide inhibits the reaction [the compound results in increased expression of CYP1B1 mRNA] (PMID 14729655)
- Sodium Acetate promotes the reaction [the compound results in increased expression of CYP1B1 mRNA] (PMID 31621310)
- sodium propionate promotes the reaction [the compound results in increased expression of CYP1B1 mRNA] (PMID 31621310)
- [SP1 protein binds to CYP1B1 enhancer] promotes the reaction [the compound results in increased expression of CYP1B1 mRNA] (PMID 12801909, 12801909)
- S-sulindac inhibits the reaction [the compound results in increased expression of CYP1B1 mRNA] (PMID 19276279)
- StemRegenin 1 inhibits the reaction [the compound results in increased expression of CYP1B1 mRNA] (PMID 20688981)
- Stilbenes analog inhibits the reaction [the compound results in increased expression of CYP1B1 mRNA] (PMID 18449500)
- the compound affects the reaction [Cycloheximide affects the expression of CYP1B1 mRNA] (PMID 39580082)
- [the compound co-treated with Cycloheximide] results in increased expression of CYP1B1 mRNA (PMID 19684285)
- [the compound co-treated with Rifampin] results in increased expression of CYP1B1 mRNA (PMID 29162470)
- the compound promotes the reaction [Biological Factors results in increased expression of CYP1B1 mRNA] (PMID 32739440)
- the compound promotes the reaction [CYP1B1 protein results in increased abundance of 4-methoxyestradiol] (PMID 9706865)
- the compound promotes the reaction [EP300 protein binds to CYP1B1 enhancer] (PMID 18842620)
- the compound promotes the reaction [EP300 protein binds to CYP1B1 promoter] (PMID 18842620, 21703235, 34403729)
- the compound promotes the reaction [ESR1 protein binds to CYP1B1 enhancer] (PMID 20846786)
- the compound promotes the reaction [ESR1 protein binds to CYP1B1 gene] (PMID 19574409)
- the compound promotes the reaction [ESR1 protein binds to CYP1B1 promoter] (PMID 19460354, 22071320, 24299737)
- the compound promotes the reaction [Estradiol promotes the reaction [ESR1 protein binds to CYP1B1 promoter]] (PMID 24299737)
- the compound promotes the reaction [NCOA1 protein binds to CYP1B1 enhancer] (PMID 18842620)
- the compound promotes the reaction [NCOA1 protein binds to CYP1B1 promoter] (PMID 18842620, 21703235)
- the compound promotes the reaction [NCOA2 protein binds to CYP1B1 enhancer] (PMID 18842620)
- the compound promotes the reaction [NCOA2 protein binds to CYP1B1 promoter] (PMID 18842620)
- the compound promotes the reaction [NCOA3 protein binds to CYP1B1 promoter] (PMID 24299737)
- the compound promotes the reaction [SMARCA4 protein binds to CYP1B1 enhancer] (PMID 18842620)
- the compound promotes the reaction [SMARCA4 protein binds to CYP1B1 promoter] (PMID 18842620)
- Tetradecanoylphorbol Acetate inhibits the reaction [the compound results in increased expression of CYP1B1 mRNA] (PMID 11728381)
- Tetradecanoylphorbol Acetate promotes the reaction [the compound promotes the reaction [CYP1B1 protein results in increased abundance of 4-methoxyestradiol]] (PMID 9706865)
- Tetradecanoylphorbol Acetate promotes the reaction [the compound results in increased activity of CYP1B1 protein] (PMID 9706865)
- Tetradecanoylphorbol Acetate promotes the reaction [the compound results in increased expression of CYP1B1 mRNA] (PMID 9706865)
- TGFB1 protein affects the reaction [the compound affects the expression of CYP1B1 mRNA] (PMID 31887333)
- TGFB1 protein inhibits the reaction [the compound results in increased expression of CYP1B1 mRNA] (PMID 9145908, 9405238)
- TIPARP mutant form promotes the reaction [the compound results in increased expression of CYP1B1 mRNA] (PMID 24806346)
- [Tretinoin co-treated with the compound] results in increased expression of CYP1B1 mRNA (PMID 21376804)
- Tretinoin inhibits the reaction [the compound results in increased expression of CYP1B1 mRNA] (PMID 15075337)
- trichostatin A promotes the reaction [the compound results in increased expression of CYP1B1 mRNA] (PMID 12927368)
- Zearalenone promotes the reaction [the compound results in increased activity of CYP1B1 protein] (PMID 15157572)
- the compound promotes the reaction [Calcitriol results in increased expression of CYP24A1 mRNA] (PMID 19244278)
- [Estradiol co-treated with the compound] results in decreased expression of CYP26B1 mRNA (PMID 19619570)
- [Endosulfan co-treated with the compound] results in decreased expression of CYP2A13 mRNA (PMID 26159488)
- [Endosulfan co-treated with the compound] results in decreased expression of CYP2A6 mRNA (PMID 26159488)
- [the compound co-treated with Rifampin] results in increased expression of CYP2A6 mRNA (PMID 29162470)
- [Endosulfan co-treated with the compound] results in decreased expression of CYP2A7 mRNA (PMID 26159488)
- 2-methyl-2H-pyrazole-3-carboxylic acid (2-methyl-4-o-tolylazophenyl)amide inhibits the reaction [the compound results in decreased expression of CYP2E1 mRNA] (PMID 28673560)
- [Endosulfan co-treated with the compound] results in decreased expression of CYP2E1 mRNA (PMID 26159488)
- Endosulfan promotes the reaction [the compound results in decreased expression of CYP2E1 mRNA] (PMID 28673560)
- the compound promotes the reaction [Endosulfan results in decreased expression of CYP2E1 mRNA] (PMID 28673560)
- [Estradiol co-treated with the compound] results in increased expression of CYP2J2 mRNA (PMID 19619570)
- [the compound co-treated with Rifampin] results in increased expression of CYP3A4 mRNA (PMID 29162470)
- the compound inhibits the reaction [Rifampin results in increased expression of CYP3A4 mRNA] (PMID 28571685)
- the compound inhibits the reaction [Rifampin results in increased expression of CYP3A4 protein] (PMID 28571685)
- [Endosulfan co-treated with the compound] results in decreased expression of CYP7A1 mRNA (PMID 26159488)
- [the compound co-treated with 2-methyl-2H-pyrazole-3-carboxylic acid (2-methyl-4-o-tolylazophenyl)amide] results in decreased expression of DAAM1 mRNA (PMID 29704546)
- [Endosulfan co-treated with the compound] results in decreased expression of DAB1 mRNA (PMID 26159488)
- [Estradiol co-treated with the compound] results in increased expression of DAB2 mRNA (PMID 19619570)
- Cycloheximide inhibits the reaction [the compound results in decreased expression of DAG1 mRNA] (PMID 11007951)
- [Endosulfan co-treated with the compound] results in increased expression of DCLK1 mRNA (PMID 26159488)
- [Estradiol co-treated with the compound] results in increased expression of DCLK1 mRNA (PMID 19619570)
- Cycloheximide inhibits the reaction [the compound results in decreased expression of DCN mRNA] (PMID 11007951)
- pifithrin inhibits the reaction [the compound results in increased expression of DDB2 mRNA] (PMID 20064835)
- [the compound co-treated with 2-methyl-2H-pyrazole-3-carboxylic acid (2-methyl-4-o-tolylazophenyl)amide] results in increased expression of DDIT3 mRNA (PMID 29704546)
- [the compound co-treated with 2-methyl-2H-pyrazole-3-carboxylic acid (2-methyl-4-o-tolylazophenyl)amide] results in increased expression of DDIT4 mRNA (PMID 29704546)
- [Estradiol co-treated with the compound] results in increased expression of DDX60 mRNA (PMID 19619570)
- [the compound co-treated with Cycloheximide] results in increased expression of DEAF1 mRNA (PMID 19684285)
- Cycloheximide inhibits the reaction [the compound results in decreased expression of DEGS1 mRNA] (PMID 11007951)
- [Estradiol co-treated with the compound] results in decreased expression of DEPTOR mRNA (PMID 19619570)
- [the compound co-treated with 2-methyl-2H-pyrazole-3-carboxylic acid (2-methyl-4-o-tolylazophenyl)amide] results in increased expression of DEPTOR mRNA (PMID 29704546)
- [Endosulfan co-treated with the compound] results in decreased expression of DGAT2 mRNA (PMID 26159488)
- [Estradiol co-treated with the compound] results in decreased expression of DHRS2 mRNA (PMID 19619570)
- [Estradiol co-treated with the compound] results in increased expression of DHRS3 mRNA (PMID 19619570)
- [Estradiol co-treated with the compound] results in increased expression of DIPK1A mRNA (PMID 19619570)
- 2-methyl-2H-pyrazole-3-carboxylic acid (2-methyl-4-o-tolylazophenyl)amide inhibits the reaction [the compound results in decreased expression of DKK1 mRNA] (PMID 29704546)
- [Estradiol co-treated with the compound] results in decreased expression of DLC1 mRNA (PMID 19619570)
- [Estradiol co-treated with the compound] results in increased expression of DLX2 mRNA (PMID 19619570)
- N-(2-(3H-indol-3-yl)ethyl)-9-isopropyl-2-(5-methyl-3-pyridyl)purin-6-amine inhibits the reaction [the compound results in decreased expression of DLX5 mRNA] (PMID 30203000)
- [Triiodothyronine co-treated with the compound] results in decreased expression of DMBT1 mRNA (PMID 14761676)
- [Estradiol co-treated with the compound] results in decreased expression of DNAAF1 mRNA (PMID 19619570)
- [the compound co-treated with 2-methyl-2H-pyrazole-3-carboxylic acid (2-methyl-4-o-tolylazophenyl)amide] results in increased expression of DNAJB14 mRNA (PMID 29704546)
- Cycloheximide inhibits the reaction [the compound results in decreased expression of DNAJB5 mRNA] (PMID 11007951)
- [Estradiol co-treated with the compound] results in decreased expression of DNAJC12 mRNA (PMID 19619570)
- [the compound co-treated with Cycloheximide] results in increased expression of DNM1L mRNA (PMID 19684285)
- [Estradiol co-treated with the compound] results in increased expression of DNMBP mRNA (PMID 19619570)
- [Estradiol co-treated with the compound] results in increased expression of DPEP2 mRNA (PMID 19619570)
- [Estradiol co-treated with the compound] results in increased expression of DRAM1 mRNA (PMID 19619570)
- [Estradiol co-treated with the compound] results in decreased expression of DST mRNA (PMID 19619570)
- [Endosulfan co-treated with the compound] results in increased expression of DTL mRNA (PMID 26159488)
- pifithrin inhibits the reaction [the compound results in increased expression of DUSP1 mRNA] (PMID 20064835)
- [Estradiol co-treated with the compound] results in increased expression of DUSP10 mRNA (PMID 19619570)
- the compound promotes the reaction [Triiodothyronine results in decreased expression of DUSP2 mRNA] (PMID 14761676)
- [Triiodothyronine co-treated with the compound] results in decreased expression of DUSP2 mRNA (PMID 14761676)
- [Estradiol co-treated with the compound] results in increased expression of DUSP4 mRNA (PMID 19619570)
- alpha-naphthoflavone inhibits the reaction [[the compound co-treated with Oxygen deficiency] results in decreased expression of DUSP5 mRNA] (PMID 19578757)
- alpha-naphthoflavone inhibits the reaction [[the compound co-treated with Oxygen deficiency] results in decreased expression of DUSP5 protein] (PMID 19578757)
- [Estradiol co-treated with the compound] results in decreased expression of DUSP5 mRNA (PMID 19619570)
- [the compound co-treated with Oxygen deficiency] results in decreased expression of DUSP5 mRNA (PMID 19578757)
- [the compound co-treated with Oxygen deficiency] results in decreased expression of DUSP5 protein (PMID 19578757)
- [Estradiol co-treated with the compound] results in decreased expression of DUSP6 mRNA (PMID 19619570)
- [Endosulfan co-treated with the compound] results in increased expression of E2F7 mRNA (PMID 26159488)
- [Estradiol co-treated with the compound] results in increased expression of EDC3 mRNA (PMID 19619570)
- the compound inhibits the reaction [Estradiol results in increased expression of EEF1G mRNA] (PMID 11179685)
- [Estradiol co-treated with the compound] results in decreased expression of EFEMP1 mRNA (PMID 19619570)
- [Estradiol co-treated with the compound] results in decreased expression of EFHD1 mRNA (PMID 19619570)
- the compound inhibits the reaction [EGF protein binds to EGFR protein] (PMID 2033054)
- alpha-naphthoflavone inhibits the reaction [the compound results in increased phosphorylation of and results in increased activity of EGFR protein] (PMID 17934341)
- EGFR protein affects the susceptibility to the compound (PMID 9163677)
- EGFR protein promotes the reaction [the compound results in increased phosphorylation of and results in increased activity of MAPK1 protein] (PMID 11309286)
- EGFR protein promotes the reaction [the compound results in increased phosphorylation of and results in increased activity of MAPK3 protein] (PMID 11309286)
- [Estradiol co-treated with the compound] results in decreased expression of EGFR mRNA (PMID 19619570)
- the compound results in increased phosphorylation of and results in increased activity of EGFR protein (PMID 17934341)
- alpha-naphthoflavone inhibits the reaction [[the compound co-treated with Oxygen deficiency] results in decreased expression of EGLN1 mRNA] (PMID 18072750)
- alpha-naphthoflavone inhibits the reaction [[the compound co-treated with Oxygen deficiency] results in decreased expression of EGLN1 protein] (PMID 18072750)
- alpha-naphthoflavone inhibits the reaction [the compound results in increased expression of EGLN1 mRNA] (PMID 18072750)
- [Oxygen deficiency co-treated with the compound] results in decreased expression of EGLN1 protein (PMID 18072750)
- [the compound co-treated with Oxygen deficiency] results in decreased expression of EGLN1 mRNA (PMID 18072750)
- [Estradiol co-treated with the compound] results in increased expression of EGLN3 mRNA (PMID 19619570)
- [Estradiol co-treated with the compound] results in decreased expression of EGR3 mRNA (PMID 19619570)
- [the compound co-treated with 2-methyl-2H-pyrazole-3-carboxylic acid (2-methyl-4-o-tolylazophenyl)amide] results in decreased expression of EHMT1 mRNA (PMID 29704546)
- [the compound co-treated with Cycloheximide] results in increased expression of EIF2S1 mRNA (PMID 19684285)
- Cycloheximide inhibits the reaction [the compound results in increased expression of EIF4G3 mRNA] (PMID 11007951)

Compound: Tetrachlorodibenzodioxin (MeSH D013749)
